ATP5MC3 (Homo sapiens): relations recorded in Comparative Toxicogenomics Database
This database curates links between chemicals and genes. Its gene-to-gene pairs are inferred by rule, often only because both genes are linked to the same chemical, so the cited papers may not show a direct effect.

ATP5MC3 has its expression controlled by NOG [PMID 27188386].
ATP5MC3 has its state changed by AQP7 [PMID 11972053, 32406909]; AQP9 [PMID 11972053, 19341753, 32406909]; AS3MT [PMID 28537708, 32406909]; CTSL [PMID 23968587, 32406909]; GSTO1 [PMID 16930657, 32406909]; PNP [PMID 12928150, 19248796, 32406909]; SLCO1B1 [PMID 16479312, 32406909].
ATP5MC3 is affected by (+)-catechin [PMID 24763279]; CD437 [PMID 12958071]; Copper [PMID 20971185]; Delta(9)-tetrahydrocannabinol [PMID 18454173]; Lactic Acid [PMID 30851411]; arsenite(3-) [PMID 32406909]; bisphenol A [PMID 28582417, 30903817, 32145629, 33670352]; cocaine [PMID 12629581]; copper(II) sulfate [PMID 19549813]; cyclosporin A [PMID 20106945, 25562108, 27989131]; dorsomorphin [PMID 27188386]; doxorubicin [PMID 29803840]; formaldehyde [PMID 23649840]; hydralazine [PMID 17183730]; isotretinoin [PMID 20436886]; lipopolysaccharide [PMID 31059760]; methyl methanesulfonate [PMID 23649840]; methylmercury chloride [PMID 28001369]; methylparaben [PMID 31745603]; niclosamide [PMID 22576131]; paracetamol [PMID 31059760]; pesticide [PMID 29459480]; rotenone [PMID 18191903]; sodium arsenite [PMID 28595984, 34032870]; thapsigargin [PMID 22378314].
ATP5MC3 is affected by tunicamycin [PMID 22378314, 29453283]; valproic acid [PMID 17183730, 17963808, 23179753, 25979313, 26272509, 27188386]; zidovudine [PMID 16894629].
ATP5MC3 is in a complex with G3BP1.